Reaction: H+ + NADPH + O2 + (1R,4S)-1-Hydroxy-2-oxolimonene <-> H2O + NADP+ + 3-Isopropenyl-6-oxoheptanoate (SABIO-RK)

Rhodococcus erythropolis: monocyclic monoterpene ketone monooxygenase (EC 1.14.13.105), P82679. Source: Purification and characterization of a Baeyer-Villiger mono-oxygenase from Rhodococcus erythropolis DCL14 involved in three different monocyclic monoterpene degradation pathways (PMID 10769172).
  NADPH + O2 + H+ + (1R,4S)-1-Hydroxy-2-oxolimonene => H2O + NADP+ + 3-Isopropenyl-6-oxoheptanoate; rate law Michaelis-Menten; pH 9.5, 30 °C; Km((1R,4S)-1-Hydroxy-2-oxolimonene) 0 to 1e-05 M, concentration(NADPH) 0.0002 M, concentration((1R,4S)-1-Hydroxy-2-oxolimonene) 5e-05 to 0.001 M, kcat 4.9 s^-1, concentration(unknown compound) 0.04 mg/ml